Type: complex
Organism: Homo sapiens

Curated causal relations that act on it:
1. ECM (stimulus) up-regulates [this complex].
  Evidence (PMID 30889378; Homo sapiens): Upon binding to the extracellular matrix (ECM), the integrins organize the cytoskeleton and activate intracellular signaling, regulating complex cellular behaviors, including survival, proliferation, migration, and various cell fate transitions
2. Kindlin (protein family: FERMT3, FERMT2, FERMT1) up-regulates the activity of [this complex] by binding.
  Evidence (PMID 29544897; Homo sapiens): Kindlins bind with β-integrin cytoplasmic tails and execute broad biological functions including directed cell migration, proliferation, differentiation and survival.
3. TLN1 (Talin-1) up-regulates the activity of [this complex] by binding.
  Evidence (PMID 19118207; Mus musculus, blood platelet): Over the past 10 years, the binding of talin to the cytoplasmic tail of integrin-β subunits has been established to have a key role in integrin activation. Binding of the phosphotyrosinebinding (PTB)-domain-like subdomain of the protein 4.1, ezrin, radixin, moesin (FERM) domain of talin to the conserved WxxxNP(I/L)Y motif of the β-integrin tail permits additional weaker interactions between talin and the membrane-proximal region of the tail that trigger integrin activation, probably through the disruption of inhibitory interactions between α- and β-subunit cytoplasmic tails.
4. DOK1 (Docking protein 1) down-regulates the activity of [this complex] by binding.
  Evidence (PMID 19118207; Homo sapiens): Integrins also bind to many PTBdomain-containing proteins (Calderwood et al., 2003) – including Dok1 and integrincytoplasmic-domain-associated protein 1 (ICAP1) – and these can compete with talin for binding to integrin and so can impair activation
5. ITGB1BP1 (Integrin beta-1-binding protein 1) down-regulates the activity of [this complex] by binding.
  Evidence (PMID 19118207; Homo sapiens): Integrins also bind to many PTBdomain-containing proteins (Calderwood et al., 2003) – including Dok1 and integrincytoplasmic-domain-associated protein 1 (ICAP1) – and these can compete with talin for binding to integrin and so can impair activation
6. ITGAM (Integrin alpha-M) is a component of [this complex].
  Evidence (PMID 16988024): Integrins are one of the major families of cell adhesion receptors (Humphries, 2000; Hynes, 2002). All integrins are non-covalently-linked, heterodimeric molecules containing an α and a β subunit. Both subunits are type I transmembrane proteins, containing large extracellular domains and mostly short cytoplasmic domains (Springer and Wang, 2004; Arnaout et al., 2005). Mammalian genomes contain 18 α subunit and 8 β subunit genes, and to date 24 different α,β combinations have been identified at the protein level. Although some subunits only appear in a single heterodimer, twelve integrins contain the β1 subunit, and five contain αV.
7. ITGB2 (Integrin beta-2) is a component of [this complex].
  Evidence (PMID 16988024): Integrins are one of the major families of cell adhesion receptors (Humphries, 2000; Hynes, 2002). All integrins are non-covalently-linked, heterodimeric molecules containing an α and a β subunit. Both subunits are type I transmembrane proteins, containing large extracellular domains and mostly short cytoplasmic domains (Springer and Wang, 2004; Arnaout et al., 2005). Mammalian genomes contain 18 α subunit and 8 β subunit genes, and to date 24 different α,β combinations have been identified at the protein level. Although some subunits only appear in a single heterodimer, twelve integrins contain the β1 subunit, and five contain αV.

Regulated entity: AM/b2 integrin
Identifier: SIGNOR-C170
Members: ITGB2, ITGAM